ModelSEED biochemistry: EC 3.2.-

4 reactions.

rxn00776 | uracil hydro-lyase (adding D-ribose 5-phosphate;pseudouridine-5'-phosphate-forming) | Uracil + ribose-5-phosphate <=> H2O + Pseudouridine 5'-phosphate | EC 3.2.-.-, 4.2.1.70; dG'0 -7.5 +/- 0.7 kcal/mol (eQuilibrator); KEGG R01055; MetaCyc RXN0-5398; Rhea 18337, 18338, 18339, 18340; also called 5-ribosyluracil 5-phosphate synthetase; Pseudouridine synthase; Pseudouridylate synthase; TRUB PSEUDOURIDINE (PSI) SYNTHASE HOMOLOG 1
rxn28104 | TRUB PSEUDOURIDINE (PSI) SYNTHASE HOMOLOG 1 | Uracil + ribose-5-phosphate <=> H2O + Pseudouridine 5'-phosphate | EC 3.2.-.-, 4.2.1.70; dG'0 -7.5 +/- 0.7 kcal/mol (eQuilibrator); KEGG R01055; MetaCyc RXN0-5398; Rhea 18337, 18338, 18339, 18340; also called 5-ribosyluracil 5-phosphate synthetase; Pseudouridine synthase; Pseudouridylate synthase; Uracil hydro-lyase (adding D-ribose 5-phosphate); obsolete duplicate of rxn00776, rxn28105, rxn30752
rxn28105 | TRUB PSEUDOURIDINE (PSI) SYNTHASE HOMOLOG 1 | Uracil + ribose-5-phosphate <=> H2O + Pseudouridine 5'-phosphate | EC 3.2.-.-, 4.2.1.70; dG'0 -7.5 +/- 0.7 kcal/mol (eQuilibrator); KEGG R01055; MetaCyc RXN0-5398; Rhea 18337, 18338, 18339, 18340; also called 5-ribosyluracil 5-phosphate synthetase; Pseudouridine synthase; Pseudouridylate synthase; Uracil hydro-lyase (adding D-ribose 5-phosphate); obsolete duplicate of rxn00776, rxn28104, rxn30752
rxn30752 | PSEUDOURIDYLATE-SYNTHASE-RXN | Uracil + ribose-5-phosphate <=> H2O + Pseudouridine 5'-phosphate | EC 3.2.-.-, 4.2.1.70; dG'0 -7.5 +/- 0.7 kcal/mol (eQuilibrator); KEGG R01055; MetaCyc RXN0-5398; Rhea 18337, 18338, 18339, 18340; also called 5-ribosyluracil 5-phosphate synthetase; Pseudouridine synthase; Pseudouridylate synthase; TRUB PSEUDOURIDINE (PSI) SYNTHASE HOMOLOG 1; obsolete duplicate of rxn00776, rxn28104, rxn28105